Organism: Homo sapiens
Source: DisGeNet, disease

Members (2):
- CD274, CEBPA

Category: Neoplasms, Radiation-Induced